Reaction: 2-Amino-2-deoxy-D-gluconate <-> NH3 + 2-Dehydro-3-deoxy-D-gluconate (SABIO-RK)
Pathways: Metabolic pathways; Nitrogen metabolism; Pentose phosphate pathway
KEGG Reaction: R01544

Escherichia coli: glucosaminate ammonia-lyase (EC 4.3.1.9), trxB (P0A9P4). Source: The D-glucosaminate dehydratase alpha-subunit from Pseudomonas fluorescens exhibits thioredoxin reductase activity (PMID 12686150).
  - 2-Amino-2-deoxy-D-gluconate => 2-Dehydro-3-deoxy-D-gluconate + NH3; cofactor Pyridoxal phosphate; rate law Michaelis-Menten; pH 8, 37 °C; concentration(unknown compound) 0.0165 mg/ml, Km(2-Amino-2-deoxy-D-gluconate) 0.0137 M, Vmax 0.0008217 katal g^-1, concentration(2-Amino-2-deoxy-D-gluconate) 0.0033 to 0.0165 M
  - 2-Amino-2-deoxy-D-gluconate => NH3 + 2-Dehydro-3-deoxy-D-gluconate; cofactor Pyridoxal phosphate; rate law Michaelis-Menten; pH 8, 37 °C; Vmax 0.0008217 katal g^-1, Km(Pyridoxal phosphate) 0.00079 M, concentration(Pyridoxal phosphate) 6e-05 to 0.0002 M, concentration(unknown compound) 0.0165 mg/ml
Pseudomonas fluorescens: glucosaminate ammonia-lyase (EC 4.3.1.9), Q93HX6. Source: The D-glucosaminate dehydratase alpha-subunit from Pseudomonas fluorescens exhibits thioredoxin reductase activity (PMID 12686150).
  - 2-Amino-2-deoxy-D-gluconate => 2-Dehydro-3-deoxy-D-gluconate + NH3; cofactor Pyridoxal phosphate; rate law Michaelis-Menten; pH 8, 37 °C; concentration(unknown compound) 0.009 mg/ml, Vmax 0.002333 katal g^-1, concentration(2-Amino-2-deoxy-D-gluconate) 0.0033 to 0.0165 M, Km(2-Amino-2-deoxy-D-gluconate) 0.012 M
  - 2-Amino-2-deoxy-D-gluconate => 2-Dehydro-3-deoxy-D-gluconate + NH3; cofactor Pyridoxal phosphate; rate law Michaelis-Menten; pH 8, 37 °C; Km(Pyridoxal phosphate) 2.5e-05 M, concentration(unknown compound) 0.009 mg/ml, concentration(Pyridoxal phosphate) 6e-05 to 0.0002 M, Vmax 0.002333 katal g^-1